Organism: Rattus norvegicus
Source: CORUM 5.0

Subunits:
- Adrb1
- Rapgef2

Complex: Adrb1-Rapgef2 complex